Styrene + Oxygen + NADH + H+ <=> Styrene-cis-2,3-dihydrodiol + NAD+
KEGG reaction R05417

## Equation
Styrene + Oxygen + NADH + H+ <=> Styrene-cis-2,3-dihydrodiol + NAD+

## Compounds
- NAD+ (C00003, C21H28N7O14P2)
- NADH (C00004, C21H29N7O14P2)
- Oxygen (C00007, O2)
- H+ (C00080, H)
- Styrene (C07083, C8H8)
- Styrene-cis-2,3-dihydrodiol (C07084, C8H10O2)

## Substrate-product pairs
- NAD+ / NADH (RC00001)
- Styrene / Styrene-cis-2,3-dihydrodiol (RC00098)

## Pathways
- Styrene degradation (map00643)
- Metabolic pathways (map01100)
- Microbial metabolism in diverse environments (map01120)
- Degradation of aromatic compounds (map01220)

## Enzymes
- (EC 1.14.12.-)

## Comment
- styrene dioxygenase
